A compound

## Properties
- Formula: KI3
- Exact mass: 419.6771
- Mol weight: 419.8117

Name of this compound: Iodine aqueous
KEGG compound C08040
Also called: Iodine-potassium iodide complex; Potassium triiodide

## Comment
- Same as: D00860

## Cross-references
- CAS: 12298-68-9
- PubChem: 10240
- ChEBI: 5948
- NIKKAJI: J2.765.367G
